oxalyl-CoA decarboxylase
Rhea reaction RHEA:19333

Enzyme classification: EC 4.1.1.8, oxalyl-CoA decarboxylase
Equation: oxalyl-CoA + H(+) = formyl-CoA + CO2
Left side:
- oxalyl-CoA [oxalyl-CoA(5−)]: CHEBI:57388; formula C23H31N7O19P3S, charge -5; SMILES CC(C)(COP(=O)([O-])OP(=O)([O-])OC[C@H]1O[C@@H](n2cnc3c(N)ncnc32)[C@H](O)[C@@H]1OP(=O)([O-])[O-])[C@@H](O)C(=O)NCCC(=O)NCCSC(=O)C(=O)[O-]
- H(+) [hydron]: CHEBI:15378; formula H, charge 1; SMILES [H+]
Right side:
- formyl-CoA [formyl-CoA(4−)]: CHEBI:57376; formula C22H32N7O17P3S, charge -4; SMILES CC(C)(COP(=O)([O-])OP(=O)([O-])OC[C@H]1O[C@@H](n2cnc3c(N)ncnc32)[C@H](O)[C@@H]1OP(=O)([O-])[O-])[C@@H](O)C(=O)NCCC(=O)NCCSC=O
- CO2 [carbon dioxide]: CHEBI:16526; formula CO2, charge 0; SMILES O=C=O
Reaction SMILES (left to right): CC(C)(COP(=O)([O-])OP(=O)([O-])OC[C@H]1O[C@@H](N2C=NC3=C2N=CN=C3N)[C@H](O)[C@@H]1OP(=O)([O-])[O-])[C@@H](O)C(=O)NCCC(=O)NCCSC(=O)C(=O)[O-].[H+]>>[H]C(=O)SCCNC(=O)CCNC(=O)[C@H](O)C(C)(C)COP(=O)([O-])OP(=O)([O-])OC[C@H]1O[C@@H](N2C=NC3=C2N=CN=C3N)[C@H](O)[C@@H]1OP(=O)([O-])[O-].O=C=O
Status: approved, chemically balanced.
Gene Ontology function: GO:0008949 oxalyl-CoA decarboxylase activity
Cross-references: EcoCyc OXALYL-COA-DECARBOXYLASE-RXN; MetaCyc OXALYL-COA-DECARBOXYLASE-RXN; KEGG R01908

Enzymes curated in Swiss-Prot (3 proteins, 3 organisms):
- Escherichia coli (strain K12): oxc, Oxalyl-CoA decarboxylase (P0AFI0; experimental; PMID:20553497)
- Oxalobacter formigenes: oxc, Oxalyl-CoA decarboxylase (P40149; experimental; PMID:16216870, PMID:17637344)
- Escherichia coli O157:H7: oxc, Oxalyl-CoA decarboxylase (P0AFI1)

Literature: PMID:14101969
